Organism: Homo sapiens

Steps, following the curated links (steps without a link are placed after those that make their inputs):

(1) Dephosphorylation reaction
Inputs: D-Glucose 6-phosphate + H2O
Outputs: D-Glucose + Orthophosphate
Location: cell
Catalyst: G6PC (G6PC1)
Where:
  D-Glucose 6-phosphate = D-glucopyranose 6-phosphate
  D-Glucose = D-glucopyranose

(2) Phosphorylation reaction
Inputs: ATP + D-Glucose
Outputs: ADP + D-Glucose 6-phosphate
Location: cell
Catalyst: HK1 | GCK | HK3 | HK2

(3) Phosphorylation reaction
Inputs: ATP + D-Fructose 6-phosphate
Outputs: D-Fructose 1,6-bisphosphate + ADP
Location: cell
Catalyst: PFKP | PFKM | PFKL

(4) Dephosphorylation reaction
Inputs: D-Fructose 1,6-bisphosphate + H2O
Outputs: D-Fructose 6-phosphate + Orthophosphate
Location: cell
Catalyst: FBP1 | FBP2

(5) Phosphorylation reaction
Inputs: Phosphoenol-pyruvic acid + ADP
Outputs: ATP + Pyruvic acid
Location: cell
Catalyst: PKLR | PKM2

Participating genes (sub-pathways included) (27): ALDOA, ALDOB, ALDOC, BPGM, ENO1, ENO2, ENO3, FBP1, FBP2, G6PC1, GAPDH, GAPDHS, GCK, GPI, HK1, HK2, HK3, PFKL, PFKM, PFKP, PGAM1, PGAM2, PGK1, PGK2, PGM1, PKLR, PKM

These steps make up the pathway: Glycolysis and Gluconeogenesis ( Glycolysis and Gluconeogenesis )
INOH (Pathway Commons 12) MI0025751; GO: glycolytic process (GO:0006096), gluconeogenesis (GO:0006094)

Contains the pathways:
- D-Glucose 1-phosphate = D-Glucose 6-phosphate ( Glycolysis and Gluconeogenesis ) (followed by: )
- D-Glucose 6-phosphate = D-Fructose 6-phosphate ( Glycolysis and Gluconeogenesis ) (followed by: ; )
- D-Fructose 1,6-bisphosphate = Dihydroxy-acetone phosphate + D-Glyceraldehyde 3-phosphate ( Glycolysis and Gluconeogenesis ) (followed by: )
- D-Glycerate 2-phosphate = Phosphoenol-pyruvic acid + H2O ( Glycolysis and Gluconeogenesis ) (followed by: )
- D-Glycerate 2-phosphate = D-Glycerate 3-phosphate ( Glycolysis and Gluconeogenesis )
- NADH + 1,3-Bisphospho-D-glyceric acid = NAD+ + D-Glyceraldehyde 3-phosphate + Orthophosphate ( Glycolysis and Gluconeogenesis )
- ATP + D-Glycerate 3-phosphate = ADP + 1,3-Bisphospho-D-glyceric acid ( Glycolysis and Gluconeogenesis )